Pathway: pyridoxine 5'-phosphate biosynthesis
Organism: Desulfatibacillum aliphaticivorans

Class: Cofactor biosynthesis

Sub-pathway: pyridoxine 5'-phosphate from D-erythrose 4-phosphate
Step 3 of 5: Phosphoserine aminotransferase, gene serC (Dalk_3380), UniProt B8FLC3, EC 2.6.1.52
  O-phospho-L-serine + 2-oxoglutarate = 3-phosphooxypyruvate + L-glutamate [RHEA:14329]
  4-(phosphooxy)-L-threonine + 2-oxoglutarate = (R)-3-hydroxy-2-oxo-4-phosphooxybutanoate + L-glutamate [RHEA:16573]
  Cofactors: pyridoxal 5'-phosphate
  Location: Cytoplasm
  Evidence for the pathway: by sequence model
Step 4 of 5: 4-hydroxythreonine-4-phosphate dehydrogenase, gene pdxA (Dalk_5293), UniProt B8FEI1, EC 1.1.1.262
  4-(phosphooxy)-L-threonine + NAD(+) = 3-amino-2-oxopropyl phosphate + CO2 + NADH [RHEA:32275]
  Cofactors: Zn(2+), Mg(2+), Co(2+)
  Location: Cytoplasm
  Function: Catalyzes the NAD(P)-dependent oxidation of 4-(phosphooxy)-L-threonine (HTP) into 2-amino-3-oxo-4-(phosphooxy)butyric acid which spontaneously decarboxylates to form 3-amino-2-oxopropyl phosphate (AHAP).
  Evidence for the pathway: by sequence model
Step 5 of 5: Pyridoxine 5'-phosphate synthase, gene pdxJ (Dalk_3327), UniProt B8FJ89, EC 2.6.99.2
  3-amino-2-oxopropyl phosphate + 1-deoxy-D-xylulose 5-phosphate = pyridoxine 5'-phosphate + phosphate + 2 H2O + H(+) [RHEA:15265]
  Location: Cytoplasm
  Evidence for the pathway: by sequence model
